Viperin's interaction with other proteins
Viperin: An ancient radical SAM enzyme finds its place in modern cellular metabolism and innate immunity. Soumi Ghosh, et al. J Biol Chem. 2020 Aug 14;295(33):11513-11528. PMC7450102, F6

Overview of viperin's interaction with other proteins. A, viperin perturbs the formation of cholesterol-rich lipid rafts, which stalls budding of enveloped viruses such as influenza A. This is thought to occur through the down-regulation of cholesterol biosynthetic enzymes, including FPPS. B, translocation of viperin to the mitochondrion results in down-regulation of the thiolase activity of HADHB, the β-subunit of the MTP complex involved in fatty acid β-oxidation, which impacts ATP production. C, viperin interacts with the protein kinase IRAK1 and E3 ubiquitin ligase TRAF6 to facilitate Lys-63–linked polyubiquitination of IRAK1 by TRAF6, thereby activating the IRF7-mediated interferon expression. D, viperin interacts with various structural and nonstructural viral proteins and promotes their degradation through the ubiquitin-dependent proteasomal pathway.
